# C1a-C1x:*-O2x:C1y-C1z; C1y-C1z:*-O2x:C1a+C1z+C7x-C1x+C1z+C7x
KEGG reaction class RC03061 (atom-type changes at the reaction centre, the different atoms and the matched atoms)

Substrate-product pairs:
Pentalenolactone F / Pentalenolactone D

Reactions:
Pentalenolactone D + 2 2-Oxoglutarate + 2 Oxygen <=> Pentalenolactone F + 2 Succinate + 2 CO2 + H2O (R10145)

Pathways:
Biosynthesis of various secondary metabolites - part 1 (rn00999)
Metabolic pathways (rn01100)
Biosynthesis of secondary metabolites (rn01110)

Orthologs:
pentalenolactone F synthase [EC:1.14.11.36] (K18057)
